aflatoxin B1-2,3-oxide
Mus musculus, Comparative Toxicogenomics Database, MeSH C006426

Interactions in context:
- GSTA3 protein affects the metabolism of aflatoxin B1-2,3-oxide (PMID 12388831, 14573750, 1637297)
- GSTA3 protein results in increased glutathionylation of aflatoxin B1-2,3-oxide (PMID 21876218)
- GSTA3 protein results in increased metabolism of aflatoxin B1-2,3-oxide (PMID 23613737)
